# Sos1-Abi1-Eps8 complex
Organism: Mus musculus
Source: CORUM 5.0

Subunits:
Abi1
Eps8
Sos1